Dpep1 (Dipeptidase 1, P31428), Mus musculus
===========================================

Lipid metabolism enzyme curated in SwissLipids (SLP:000001461). Curated reactions: 1.

1. H2O + leukotriene D4 => leukotriene E4(1-) + glycine (RHEA:48617)